Transcriptional Regulation by NPAS4

Organism: Homo sapiens
Source: Reactome R-HSA-9634815

NPAS4 (Neuronal PAS domain containing protein 4) is a calcium dependent transcription factor predominantly expressed in neurons that regulates activation of genes involved in neuronal circuit formation, function, and plasticity (Ooe et al. 2004; Lin et al. 2008; Ramamoorthi et al. 2011; Maya-Vetencourt 2013; Sun and Lin 2016; Weng et al. 2018). NPAS4 possesses a conserved basic helix loop helix (bHLH) motif and a PAS domain (Fahim et al. 2018). NPAS4 is among the most rapidly induced immediate early genes (IEGs), which are activated after sensory and behavioral experience and thought to be crucial for formation of long term memory (Ramamoorthi et al. 2011; Sun et al. 2016; Heslin and Coutellier 2018; Weng et al. 2018). NPAS4 is activated within minutes of neuronal stimulation to regulate the formation of inhibitory synapses (Lin et al. 2008). Transcriptional targets of NPAS4 include transcription factors and proteins involved in signal transduction and protein trafficking (Lin et al. 2008). NPAS4 regulates development of glutamatergic and GABAergic synapses essential for information processing and memory formation (Lin et al. 2008, Weng et al. 2018). NPAS4 induced gene expression programs differ between excitatory and inhibitory neurons (Spiegel et al. 2014), leading to a circuit wide homeostatic response. Besides directly regulating function of neurons, NPAS4 may be involved in the regulation of neuroinflammation and neuronal apoptosis (Zhang et al. 2009; Choy et al. 2015; Fan et al. 2016; Zhang et al. 2021). NPAS4 is expressed in the pancreatic beta cells and regulates their function under stress conditions (Sabatini et al. 2018). For review, please refer to Sun and Lin 2016, and Fu et al. 2020.
References, PMID: 29298418, 34418347, 14701734, 19680447, 29915698, 26690124, 33335473, 24855953, 18815592, 26635026, 22194569, 29227584, 29429933, 26987258, 24024041

Part of: Generic Transcription Pathway
Child pathways:
- NPAS4 regulates expression of target genes
- Regulation of NPAS4 gene expression

Members (sub-pathways included) (35): AGO1, AGO2, AGO3, AGO4, ARNT, ARNT2, BDNF, BMAL1, CDK5, CDK5R1, CREBBP, FOS, GEM, INS, IQSEC3, KCNIP3, MAGED1, MAPK1, MAPK3, MDM2, MIR224, MOV10, NAMPT, NPAS4, NR3C1, PLK2, RBFOX3, REST, RET, SRF, SYT10, TNRC6A, TNRC6B, TNRC6C, XPO1